Organism: Homo sapiens
Source: CORUM
Cell line: astrocytoma cell line U251
Purification: affinity chromatography technology
Reference: PMID 22328087

Subunits (6):
- TRPV4 (transient receptor potential cation channel subfamily V member 4): Transient receptor potential cation channel subfamily V member 4
- SNTG1 (syntrophin gamma 1): Gamma-1-syntrophin
- MLC1 (modulator of VRAC current 1): Membrane protein MLC1
- ATP1B1 (ATPase Na+/K+ transporting subunit beta 1): Sodium/potassium-transporting ATPase subunit beta-1
- KCNJ10 (potassium inwardly rectifying channel subfamily J member 10): ATP-sensitive inward rectifier potassium channel 10
- AQP4 (aquaporin 4): Aquaporin-4

Complex: MLC1-Na,K-ATPase-Kir4.1-AQP4-TRPV4-syntrophin complex
Since the authors did not specify syntrophin, we used isoform SNTG1.
Synonyms: AQP4-ATP1B1-KCNJ10-MLC1-SNTG1-TRPV4
Functions: plasma membrane; intracellular water homeostasis
Disease: Mutations in MCL1 are the causative factor for megalencephalic leukoencephalopathy with subcortical cysts. Mutations in MCL1 impair the functional interaction of MCL1 with the macromolecular protein complex that includes Na,K-ATPase, Kir4.1, AQP-4, TRPV4 and syntrophin.
